Curated chemical-gene interactions, Comparative Toxicogenomics Database
Organism: Mus musculus

Effects on cell and tissue processes:
- the compound results in decreased evoked excitatory postsynaptic potential, in Neuromuscular Junction, Diaphragm (PMID 28939337)
- the compound results in decreased involuntary skeletal muscle contraction, in Neuromuscular Junction, Diaphragm (PMID 28939337)
- the compound results in increased negative regulation of excitatory postsynaptic potential, in Neuromuscular Junction, Diaphragm (PMID 28939337)
- the compound results in decreased voluntary skeletal muscle contraction, in Neuromuscular Junction, Diaphragm (PMID 28939337)

Compound: Marine Toxins (MeSH D008387)
